A drug group

This drug group is Onvansertib.
KEGG drug group DG03017

Members:
- D11458  Onvansertib (USAN)
- D11459  Onvansertib fumarate (USAN)
